Organism: Bos taurus
Type: enzyme
EC: 7.1.2.2
General function: Energy production and conversion
Specific function: Mitochondrial membrane ATP synthase (F(1)F(0) ATP synthase or Complex V) produces ATP from ADP in the presence of a proton gradient across the membrane which is generated by electron transport complexes of the respiratory chain. F-type ATPases consist of two structural domains, F(1) - containing the extramembraneous catalytic core, and F(0) - containing the membrane proton channel, linked together by a central stalk and a peripheral stalk. During catalysis, ATP synthesis in the catalytic domain of F(1) is coupled via a rotary mechanism of the central stalk subunits to proton translocation. Subunits alpha and beta form the catalytic core in F(1). Rotation of the central stalk against the surrounding alpha(3)beta(3) subunits leads to hydrolysis of ATP in three separate catalytic sites on the beta subunits.

Associated metabolites:
ADP; Hydrogen; Phosphate

Protein: ATP synthase subunit beta, mitochondrial (gene ATP5B, UniProt P00829, BMDBP00189)